MNXR183569: reaction in the MetaNetX namespace

Reaction: N-acetyl-beta-D-glucosamine 6-phosphate + 2 H(+) + [Pyruvate kinase] phosphate = N-acetyl-D-glucosamine 1,6-bisphosphate + Myosin light chain
Mass and charge balanced.
Compounds:
- N-acetyl-beta-D-glucosamine 6-phosphate (MNXM1364174; chebi:58826), C8H14NO9P, charge -2, SMILES CC(=O)N[C@@H]1[C@@H](O)[C@H](O)[C@@H](COP(=O)([O-])[O-])O[C@H]1O
- H(+) (MNXM1; mnx:PROTON), H, charge 1, SMILES [H+]
- [Pyruvate kinase] phosphate (MNXM93070; keggC:C03808), C4H7N2O6P*2, charge 0, SMILES [*]NC(=O)[C@H](COP(=O)(O)O)NC([*])=O
- N-acetyl-D-glucosamine 1,6-bisphosphate (MNXM739014; chebi:27465), C8H17NO12P2, charge 0, SMILES CC(=O)N[C@H]1C(OP(=O)(O)O)O[C@H](COP(=O)(O)O)[C@@H](O)[C@@H]1O
- Myosin light chain (MNXM96087; keggC:C01003), C4H6N2O3*2, charge 0, SMILES [*]NC(=O)[C@H](CO)NC([*])=O

The same reaction in each source database:
- ModelSEED rxn40609: N-Acetyl-D-glucosamine 6-phosphate + [Pyruvate kinase] phosphate = Myosin light chain + N-ACETYL-D-GLUCOSAMINE-16-BIS-P
